SynGO synapse annotation of Slc12a5
Organism: Rattus norvegicus
Type: Gene Ontology causal activity model
Rationale: Figure 1: Dendritic Protrusions Are Significantly Longer in KCC2 (SLC12A5) -/- than in WT Neurons Figure 2: Reduced Number of Functional Synapses in Dendrites of KCC2 (SLC12A5) -/- Neurons Figure 5: Transfecting cultured WT neurons with a construct containing the KCC2-CTD only (aa 637-1116) induced long filopodia-like dendritic protrusions. "These results indicate that the KCC2-CTD mutant has a dominant-negative effect that leads to the disruption of intracellular interactions that are necessary for normal dendritic spine morphogenesis.". Experimental description: M&M: "Primary cultures of hippocampal neurons were prepared as previously described10 with some modifications of the protocol. Briefly, hippocampi were dissected from embryonic day 18 or 19 Sprague-Dawley rats of either sex."
Gene products: Slc12a5

Annotated activities:
1. activity of Slc12a5 [cell-based assay, confocal microscopy, knockout: PMID 18093524]
   part of: regulation of postsynapse assembly (occurs in hippocampal formation) [PMID 18093524]